(3R)-3-hydroxy-10'-apo-beta-carotenal (cpd39564) in ModelSEED biochemistry

formula C27H36O2, charge 0; SMILES CC1=C(/C=C/C(C)=C/C=C/C(C)=C/C=C/C=C(C)/C=C/C=O)C(C)(C)C[C@H](O)C1; InChIKey HQPQTQQUHPFUOA-ZCPYHVQDSA-N

ChEBI 177902

Formed in:
- O2 + Zeaxanthin => 3-hydroxy-9-apo-beta-caroten-9-one + (3R)-3-hydroxy-10'-apo-beta-carotenal (rxn56464)
- O2 + Lutein => (3R)-3-hydroxy-10'-apo-beta-carotenal + (3R,6R)-hydroxy-alpha-ionone (rxn56524)
Consumed in:
- O2 + (3R)-3-hydroxy-10'-apo-beta-carotenal => 3-hydroxy-9-apo-beta-caroten-9-one + 4,9-dimethyldodeca-2,4,6,8,10-pentaene-1,12-dial (rxn56523)